A KEGG ortholog group

Pathways
- Endocrine resistance (map01522)
- Notch signaling pathway (map04330)
- Th1 and Th2 cell differentiation (map04658)
- Pathways in cancer (map05200)
- Chemical carcinogenesis - receptor activation (map05207)
- Breast cancer (map05224)

Diseases
- Spondylocostal dysostosis (H00517)
- Adams-Oliver syndrome (H01413)
- Neurodevelopmental disorder with structural brain abnormalities (H02470)

This ortholog is delta.
KEGG ortholog K06051
Symbol: DLL

Genes in model organisms
- Homo sapiens (human): DLL3, DLL1, DLL4
- Mus musculus (house mouse): Dll1, Dll3, Dll4
- Drosophila melanogaster (fruit fly): Delta
- Rattus norvegicus (rat): Dll3, Dll4, Dll1
- Danio rerio (zebrafish): dlc, dla, dldh, dlb, dll4

References
- Shutter JR et al. Dll4, a novel Notch ligand expressed in arterial endothelium. Genes Dev 14:1313-8 (2000) doi:10.1101/gad.14.11.1313
- Yoneya T et al. Molecular cloning of delta-4, a new mouse and human Notch ligand. J Biochem 129:27-34 (2001) doi:10.1093/oxfordjournals.jbchem.a002832
